RHEA:68648: 2 L-cysteine = L-lanthionine + hydrogen sulfide + H(+)

Left side:
- 2 x L-cysteine [L-cysteine zwitterion]: CHEBI:35235; formula C3H7NO2S, charge 0; SMILES [NH3+][C@@H](CS)C(=O)[O-]
Right side:
- L-lanthionine [L-lanthionine dizwitterion]: CHEBI:178193; formula C6H12N2O4S, charge 0; SMILES [NH3+][C@@H](CSC[C@H]([NH3+])C(=O)[O-])C(=O)[O-]
- hydrogen sulfide [hydrosulfide]: CHEBI:29919; formula HS, charge -1; SMILES [SH-]
- H(+) [hydron]: CHEBI:15378; formula H, charge 1; SMILES [H+]
Reaction SMILES (left to right): [NH3+][C@@H](CS)C(=O)[O-].[NH3+][C@@H](CS)C(=O)[O-]>>[NH3+][C@@H](CSC[C@H]([NH3+])C(=O)[O-])C(=O)[O-].[H][S-].[H+]
Status: approved, chemically balanced.
Cross-references: Reactome R-HSA-1614591.5; MetaCyc RXN66-534

Literature: PMID:19261609
